Curated chemical-gene interactions, Comparative Toxicogenomics Database
Organism: Columbidae

Interactions in context:
- the compound binds to and results in increased activity of HTR1A protein (PMID 9163561)

Compound: Buspirone (MeSH D002065)
